Organisms with evidence: Escherichia coli K-12 substr. MG1655
Source: MetaCyc

Reaction steps:
1. N-acetyl-D-glucosamine 6-phosphate + H2O => D-glucosamine 6-phosphate + acetate (EC 3.5.1.25)
   enzyme: N-acetylglucosamine-6-phosphate deacetylase [Escherichia coli], encoded by nagA (b0677); cofactors: Zn2+; inhibited by acetate (competitive), D-glucosamine 6-phosphate (noncompetitive), β-D-fructofuranose 6-phosphate; located in cytosol
   enzyme: N-acetylglucosamine-6-phosphate deacetylase [Vibrio cholerae], encoded by nagA (VC_0994); activated by Co2+; inhibited by Cu2+, EDTA, p-chloromercuribenzoate, N-ethylmaleimide
   enzyme: N-acetylglucosamine-6-phosphate deacetylase [Streptococcus sanguinis], encoded by nagA (A3CQ16)
2. D-glucosamine 6-phosphate + H2O <=> β-D-fructofuranose 6-phosphate + ammonium (EC 3.5.99.6)
   enzyme: glucosamine-6-phosphate deaminase [Escherichia coli], encoded by nagB (b0678); activated by N-acetyl-D-glucosamine 6-phosphate (allosteric), URIDYLYL-PII (allosteric), putative N-acetylmannosamine-6-phosphate epimerase (allosteric), PTSH-MONOMER (allosteric); inhibited by 2-deoxy-2-amino glucitol-6-phosphate (competitive); located in cytosol
   enzyme: glucosamine-6-phosphate deaminase [Streptococcus sanguinis], encoded by nagB (SSA_0746)
   enzyme: glucosamine-6-phosphate deaminase [Thermococcus kodakarensis], encoded by glmD (TK1755)
   enzyme: glucosamine 6-phosphate isomerase [Giardia intestinalis], encoded by GPI1 (O97439); inhibited by 2-deoxy-2-amino glucitol-6-phosphate (competitive), N-ethylmaleimide, iodoacetamide; located in cytosol

Genes (4): nagA, nagB, glmD, GPI1

Pathway name: N-acetylglucosamine degradation I

Identifier: GLUAMCAT-PWY
Synonyms: glucosamine degradation; N-acetyl-glucosamine degradation
Pathway class: N-acetylglucosamine degradation
Part of: superpathway of N-acetylglucosamine, N-acetylmannosamine and N-acetylneuraminate degradation; superpathway of N-acetylneuraminate degradation; N-acetylglucosamine degradation II
Linked pathways: N-acetyl-D-glucosamine 6-phosphate -> N-acetylneuraminate and N-acetylmannosamine degradation I -> peptidoglycan recycling I -> chitobiose degradation; β-D-fructofuranose 6-phosphate -> glycolysis I (from glucose 6-phosphate)
Expected taxonomic range: Metazoa; Fungi; Bacteria
References: PMID 15838023

Summary:
N-acetylglucosamine, which is relatively abundant in nature, being a constituent of chitosan, chitin, the cell walls of fungi as well as the cell walls, capsular polysaccharides, and outer membranes of bacteria, is an excellent total source of carbon, energy and nitrogen for Escherichia coli. Because it enters the cell via a specific phosphotransferase system (PTS), the first intracellular species is N-acetyl-D-glucosamine-6-phosphate. Following the sequential removal of its acetyl and amino groups, it enters glycolysis as D-fructose-6-phosphate and hence flows through the pathways of central metabolism to satisfy the cell's need for precursor metabolites, reducing power, and metabolic energy.

Growth on glucosamine is slower than growth on N-acetylglucosamine. The limiting factor appears to be the level of expression of glucosamine-6-phosphate deaminase [PMID 15838023].

Review: Mayer, C. and W. Boos, Hexose/Pentose and Hexitol/Pentitol Metabolism. EcoSal Module 3.4.1 [ECOSAL]
